MNXR205275: reaction in the MetaNetX namespace

Reaction: 5-trans Prostaglandin D2 [side 1] = 5-trans Prostaglandin D2 [side 2]
Mass and charge balanced. Transport between compartments.
Compounds:
- 5-trans Prostaglandin D2 (MNXM1119322; chebi:156156), C20H32O5, charge 0, SMILES CCCCC[C@H](O)/C=C/[C@H]1C(=O)C[C@H](O)[C@@H]1C/C=C/CCCC(=O)O

The same reaction in each source database:
- VMH HMR_1331: prostaglandin D2(1-) [cytosol] => prostaglandin D2(1-) [endoplasmic reticulum]
- VMH r2361: prostaglandin D2(1-) [extracellular] => prostaglandin D2(1-) [cytosol]
